Ortholog: D-galactose 1-dehydrogenase
KEGG ortholog K00035
Symbol: gal
EC: 1.1.1.48

[Reactions catalysed]
* D-Galactose + NAD+ <=> D-Galactono-1,4-lactone + NADH + H+ (R01094)
* D-Galactose + NADP+ <=> D-Galactono-1,4-lactone + NADPH + H+ (R01097)

[Pathways]
* Galactose metabolism (map00052)
* Metabolic pathways (map01100)

[Functional classification]
* Enzymes > 1. Oxidoreductases > 1.1  Acting on the CH-OH group of donors > 1.1.1  With NAD+ or NADP+ as acceptor > 1.1.1.48  D-galactose 1-dehydrogenase

[Cross-references]
* COG: COG0673
* GO: 0019151

[References]
* Sperka S et al. Complete nucleotide sequence of Pseudomonas fluorescens D-galactose dehydrogenase gene. Nucleic Acids Res 17:5402 (1989) PMID:2503815
* Blachnitzky EO et al. D-Galactose dehydrogenase from Pseudomonas fluorescens. Purification, properties and structure. Eur J Biochem 47:235-50 (1974) PMID:4153311
